VPREB1 (pre-B lymphocyte 1)
Signalling relations curated in SPIKE. Organism: Homo sapiens.

- Upstream: CREB1 activates (+) VPREB1 by transcription regulation. CREB1 TF target genes [Sherman 2010, PMID 20864035]
- Interacts with: MTTP [PMID 17474147]; ABL1 [PMID 17474147]; IGHM (IP) [PMID 16713569]